Transport systems of one family in the Transporter Classification Database (Porters (uniporters, symporters, antiporters)).

Multicomponent K+:H+ antiporter, PhaABCDEFG. Can also transport Na+ (Yamaguchi et al., 2009).
Example: PhaABCDEFG of Sinorhizobium meliloti [Bacteria]
Substrates: sodium(1+), potassium(1+), hydron
Proteins: phaAB (Q52978) - Probable K(+)/H(+) antiporter subunit A/B - Rhizobium meliloti (strain 1021) (Ensifer meliloti) (Sinorhizobium meliloti) - 25 TMS - Cell membrane / Multi-pass membrane protein; phaC (Q52980) - Probable K(+)/H(+) antiporter subunit C - Rhizobium meliloti (strain 1021) (Ensifer meliloti) (Sinorhizobium meliloti) - 3 TMS - Cell membrane / Multi-pass membrane protein; phaD (Q52981) - Probable K(+)/H(+) antiporter subunit D - Rhizobium meliloti (strain 1021) (Ensifer meliloti) (Sinorhizobium meliloti) - 17 TMS - Cell membrane / Multi-pass membrane protein; phaE (Q52982) - Probable K(+)/H(+) antiporter subunit E - Rhizobium meliloti (strain 1021) (Ensifer meliloti) (Sinorhizobium meliloti) - 3 TMS - Cell membrane / Multi-pass membrane protein; phaF (Q52983) - Probable K(+)/H(+) antiporter subunit F - Rhizobium meliloti (strain 1021) (Ensifer meliloti) (Sinorhizobium meliloti) - 3 TMS - Cell membrane / Multi-pass membrane protein; phaG (Q9Z3Q3) - Probable K(+)/H(+) antiporter subunit G - Rhizobium meliloti (strain 1021) (Ensifer meliloti) (Sinorhizobium meliloti) - 3 TMS - Cell membrane / Multi-pass membrane protein
PMIDs: 9680201, 11481430

Multicomponent Na+:H+ antiporter, NhaA-G. Nha1,2,3,(4)
Example: NhaA-G of Bacillus halodurans (strain C-125) NhaA (804 aas)(Q7AJV8) NhaB (146 aas)(Q7AJV9) NhaC (112 aas)(Q7AJW0) NhaD (493 aas)(Q9KD98) NhaE (158 aas)(Q9KD99) NhaF (95 aas)(Q9KDA0) NhaG (117 aas)(Q9KDA1) [Bacteria]
Substrates: sodium(1+), hydron
Proteins: FED51_RS07265 (Q7AJV8) - NhaA - Bacillus halodurans - 19 TMS - Membrane / Multi-pass membrane protein; Q7AJV9 - NhaB - Bacillus halodurans - 4 TMS; FED51_RS07255 (Q7AJW0) - NhaC - Bacillus halodurans - 3 TMS; FED51_RS07250 (Q9KD98) - NhaD - Bacillus halodurans - 14 TMS - Membrane / Multi-pass membrane protein; FED51_RS07245 (Q9KD99) - NhaE - Bacillus halodurans - 3 TMS; FED51_RS07240 (Q9KDA0) - NhaF - Bacillus halodurans - 3 TMS; Q9KDA1 - NhaG - Bacillus halodurans - 3 TMS
PMIDs: 11058132

Multicomponent Na+:H+ antiporter, MnhABCDEFG Bacteria MnhABCDEFG of Staphylococcus aureus
Substrates: sodium(1+), hydron
Proteins: mnhB1 (P60678) - Na(+)/H(+) antiporter subunit B1 - Staphylococcus aureus - 4 TMS - Cell membrane / Multi-pass membrane protein; mnhC1 (P60682) - Na(+)/H(+) antiporter subunit C1 - Staphylococcus aureus - 3 TMS - Cell membrane / Multi-pass membrane protein; mnhD1 (P60686) - Na(+)/H(+) antiporter subunit D1 - Staphylococcus aureus - 14 TMS - Cell membrane / Multi-pass membrane protein; mnhE1 (P60690) - Na(+)/H(+) antiporter subunit E1 - Staphylococcus aureus - 3 TMS - Cell membrane / Multi-pass membrane protein; mnhF1 (P60694) - Na(+)/H(+) antiporter subunit F1 - Staphylococcus aureus - 3 TMS - Cell membrane / Multi-pass membrane protein; mnhG1 (P60698) - Na(+)/H(+) antiporter subunit G1 - Staphylococcus aureus - 3 TMS - Cell membrane / Multi-pass membrane protein; mnhA1 (Q9ZNG6) - Na(+)/H(+) antiporter subunit A1 - Staphylococcus aureus - 21 TMS - Cell membrane / Multi-pass membrane protein
PMIDs: 9852009, 17293423

Multicomponent Na+:H+ antiporter, MrpA-G (ShaA-G) (all components comprise a multi-component complex) (Kajiyama et al., 2007; Morino et al., 2008). The MrpA, MrpB, and MrpD subunits contain membrane-embedded and essential acidic residues (Kajiyama et al. 2009). Several residues important for Na+/H+ antiport activity, sodium exclusion, individual Mrp protein levels, or Mrp complex formation have been identified (Morino et al., 2010).
Example: MrpA-G of Bacillus subtilis MrpA (801 aas; Q9K2S2) MrpB (143 aas; O05259) MrpC (113 aas; O05260) MrpD (493 aas; O05229) MrpE (158 aas; Q7WY60) MrpF (94 aas; O05228) MrpG (124 aas; O05227) [Gram-positive bacteria]
Substrates: sodium(1+), hydron
Proteins: mrpG (O05227) - Na(+)/H(+) antiporter subunit G - Bacillus subtilis (strain 168) - 3 TMS - Cell membrane / Multi-pass membrane protein; mrpF (O05228) - Na(+)/H(+) antiporter subunit F - Bacillus subtilis (strain 168) - 3 TMS - Cell membrane / Multi-pass membrane protein; mrpD (O05229) - Na(+)/H(+) antiporter subunit D - Bacillus subtilis (strain 168) - 14 TMS - Cell membrane / Multi-pass membrane protein; mrpB (O05259) - Na(+)/H(+) antiporter subunit B - Bacillus subtilis (strain 168) - 4 TMS - Cell membrane / Multi-pass membrane protein; mrpC (O05260) - Na(+)/H(+) antiporter subunit C - Bacillus subtilis (strain 168) - 3 TMS - Cell membrane / Multi-pass membrane protein; mrpE (Q7WY60) - Na(+)/H(+) antiporter subunit E - Bacillus subtilis (strain 168) - 3 TMS - Cell membrane / Multi-pass membrane protein; mrpA (Q9K2S2) - Na(+)/H(+) antiporter subunit A - Bacillus subtilis (strain 168) - 21 TMS - Cell membrane / Multi-pass membrane protein
PMIDs: 9274030, 9384377, 9878723, 10198001, 10648512, 11356194, 17293423, 19383706, 10568751, 11004162

Actinobacteria
Example: Putative membrane protein of Streptomyces coelicolor
Protein: Q9KZD1 - Putative membrane protein - Streptomyces coelicolor (strain ATCC BAA-471 / A3(2) / M145) - 3 TMS

The Na+:H+ antiporter, MrpA-G complex. Catalyzes Na+:H+ and Li+:H+ antiport. The MrpB subunit may have this transport activity by itself (Fukaya et al., 2009).
Example: MrpA-G of Aphanothece halophytica MrpA (C7G3J5) MrpB (C7G3J6) MrpC (C7G3I9) MrpD1 (C7G3J0) MrpD2 (C7G3J1) MrpE (C7G3J2) MrpF (C7G3J3) MrpG (C7G3J4) [Halotolerant cyanobacteria]
Substrates: lithium(1+), sodium(1+), hydron
Proteins: C7G3I9 - Multiple resistance and pH regulation - Aphanothece halophytica - 3 TMS; C7G3J0 - Multiple resistance and pH regulation - Aphanothece halophytica - 16 TMS - Cell membrane / Multi-pass membrane protein; C7G3J1 - Multiple resistance and pH regulation - Aphanothece halophytica - 16 TMS - Cell membrane / Multi-pass membrane protein; C7G3J2 - Multiple resistance and pH regulation - Aphanothece halophytica - 3 TMS - Cell membrane / Multi-pass membrane protein; C7G3J3 - Multiple resistance and pH regulation - Aphanothece halophytica - 3 TMS; C7G3J4 - Multiple resistance and pH regulation - Aphanothece halophytica - 3 TMS - Cell membrane / Multi-pass membrane protein; C7G3J5 - Multiple resistance and pH regulation - Aphanothece halophytica - 3 TMS - Cell membrane / Multi-pass membrane protein; C7G3J6 - Multiple resistance and pH regulation - Aphanothece halophytica - 6 TMS
PMIDs: 19700555

Together, these records describe The Monovalent Cation (K+ or Na+):Proton Antiporter-3 (CPA3) Family (TC 2.A.63).